SynGO synapse annotation of Abhd17a
Organism: Rattus norvegicus
Type: Gene Ontology causal activity model
Rationale: Figure 3: "Subcellular distribution of ABHD17" - "FLAG-tagged ABHD17A localized at the plasma membrane, and some populations were distributed in the dendrites as vesicular-like structures and partly colocalized with postsynaptic scaffolding protein Shank in dendritic spines (Fig. 3A)." - "We then examined the ABHD17A localization using various marker proteins and found that ABHD17A localized mainly on TfR-positive recycling endosomes in the dendritic shafts and spines (Fig. 3B).". Experimental description: " Differential subcellular distribution of FLAG-tagged ABHD proteins and Lypla2. Note that some populations of ABHD17A localized at the postsynaptic membranes labeled by pan-Shank antibody (red) in 14 DIV rat hippocampal neurons." - "The cDNAs of rat ...ABHD17A (NM_001006983), ... ABHD17B (NM_146096), ABHD17C (NM_133722), ..."
Gene products: Abhd17a

Annotated activities:
1. activity of Abhd17a [cell-based assay, confocal microscopy, over expression analysis: PMID 27307232]
   occurs in: postsynaptic recycling endosome membrane (part of hippocampal formation) [PMID 27307232]